Compound: Coniine
KEGG compound C06523
Also called: (+)-Coniine; Cicutin

Properties
- Formula: C8H17N
- Exact mass: 127.1361
- Mol weight: 127.23

Reactions
- gamma-Coniceine + NADPH + H+ <=> Coniine + NADP+ (R08510, EC 1.5.1.-)

Pathways
- Biosynthesis of plant secondary metabolites (map01060)
- Biosynthesis of alkaloids derived from terpenoid and polyketide (map01066)

Classification
- Phytochemical compounds > Alkaloids > Alkaloids derived by amination reactions > Acetate derived alkaloids
- Natural toxins > Phytotoxins > Alkaloids > Piperidine alkaloids

Cross-references
- CAS: 458-88-8
- PubChem: 8754
- ChEBI: 230480 28322
- KNApSAcK: C00002031
- NIKKAJI: J5.763K
